Organism: Mus musculus
Source: PhosphoSitePlus regulatory sites

Modified sites with a known effect (5):
- T347 phosphorylation: PEKGAIFtDTSVRRN | function: receptor internalization, induced; molecular association, regulation | protein binding: ARR3 (induced) | PMID 26873857; 32817367
- T349 phosphorylation: KGAIFTDtSVRRNDL | function: receptor internalization, induced; molecular association, regulation | protein binding: ARR3 (induced) | PMID 26873857
- S350 phosphorylation: GAIFTDTsVRRNDLS | function: receptor internalization, induced; molecular association, regulation | protein binding: ARR3 (induced) | PMID 26873857; 32817367
- S357 phosphorylation: SVRRNDLsVISS___ | function: receptor internalization, induced; molecular association, regulation | protein binding: ARR3 (induced) | PMID 26873857
- S361 phosphorylation: NDLSVISs_______ | function: receptor internalization, induced; molecular association, regulation | protein binding: ARR3 (induced) | PMID 26873857

Protein: Ffar4 (free fatty acid receptor 4)
Protein type: GPCR, family 1; Lipid-binding; Membrane protein, integral; Membrane protein, multi-pass; Receptor, GPCR
UniProt: Q7TMA4
